MNXR168399: reaction in the MetaNetX namespace

Reaction: an N-(acyl)-sphingosylphosphocholine (MNXM1364430) [side 1] = an N-(acyl)-sphingosylphosphocholine (MNXM1364430) [side 2]
Mass and charge balanced. Transport between compartments.
Compounds:
- an N-(acyl)-sphingosylphosphocholine (MNXM1364430; chebi:64583), C9H19N2O6P*2, charge 0, SMILES [*]C(=O)N[C@@H](COP(=O)([O-])OCC[N+](C)(C)C)[C@@H]([*])O

The same reaction in each source database:
- Rhea 43776: an N-(acyl)-sphingosylphosphocholine(in) = an N-(acyl)-sphingosylphosphocholine(out)
